Reaction: malonyl-CoA (MNXM1106093) + H(+) (MNXM1) + (9Z,12Z)-octadecadienoyl-CoA (MNXM735506) = CO2 (MNXM13) + (11Z,14Z)-3-oxoicosa-11,14-dienoyl-CoA (MNXM145819) + CoA (MNXM727276)
Mass and charge balanced.
Compounds:
- malonyl-CoA (MNXM1106093; chebi:57384), C24H33N7O19P3S, charge -5, SMILES CC(C)(COP(=O)([O-])OP(=O)([O-])OC[C@H]1O[C@@H](N2C=NC3=C2N=CN=C3N)[C@H](O)[C@@H]1OP(=O)([O-])[O-])[C@@H](O)C(=O)NCCC(=O)NCCSC(=O)CC(=O)[O-]
- H(+) (MNXM1; mnx:PROTON), H, charge 1, SMILES [H+]
- (9Z,12Z)-octadecadienoyl-CoA (MNXM735506; chebi:57383), C39H62N7O17P3S, charge -4, SMILES CCCCC/C=C\C/C=C\CCCCCCCC(=O)SCCNC(=O)CCNC(=O)[C@H](O)C(C)(C)COP(=O)([O-])OP(=O)([O-])OC[C@H]1O[C@@H](N2C=NC3=C2N=CN=C3N)[C@H](O)[C@@H]1OP(=O)([O-])[O-]
- CO2 (MNXM13; chebi:16526), CO2, charge 0, SMILES O=C=O
- (11Z,14Z)-3-oxoicosa-11,14-dienoyl-CoA (MNXM145819; chebi:74012), C41H64N7O18P3S, charge -4, SMILES CCCCC/C=C\C/C=C\CCCCCCCC(=O)CC(=O)SCCNC(=O)CCNC(=O)[C@H](O)C(C)(C)COP(=O)([O-])OP(=O)([O-])OC[C@H]1O[C@@H](N2C=NC3=C2N=CN=C3N)[C@H](O)[C@@H]1OP(=O)([O-])[O-]
- CoA (MNXM727276; chebi:57287), C21H32N7O16P3S, charge -4, SMILES CC(C)(COP(=O)([O-])OP(=O)([O-])OC[C@H]1O[C@@H](N2C=NC3=C2N=CN=C3N)[C@H](O)[C@@H]1OP(=O)([O-])[O-])[C@@H](O)C(=O)NCCC(=O)NCCS

The same reaction in each source database:
- BiGG: CO2 CO2 + Coenzyme A + 3-oxoeicosa-cis,cis-11,14-dienoyl-CoA = H+ + Malonyl CoA C24H33N7O19P3S + Linoleic coenzyme A
- MetaCyc: malonyl-CoA + linoleoyl-CoA + H+ => (11Z,14Z)-3-oxoicosadienoyl-CoA + CO2 + coenzyme A
- Rhea: (9Z,12Z)-octadecadienoyl-CoA + malonyl-CoA + H(+) = (11Z,14Z)-3-oxoicosa-11,14-dienoyl-CoA + CO2 + CoA
- ModelSEED: H+ + Malonyl-CoA + Linoleoyl-CoA = CoA + CO2 + (11Z,14Z)-3-oxoicosa-11,14-dienoyl-CoA

Names: RE3161; very-long-chain 3-oxoacyl-CoA synthase
EC numbers: 2.3.1.199 (very-long-chain 3-oxoacyl-CoA synthase)
Source identifiers: BiGG RE3161C, MetaCyc RXN-16094, Rhea 36503, ModelSEED rxn45259
MetaNetX MNXR103812
